Transferred to 2.1.1.217 and 2.1.1.218 and 2.1.1.219 and 2.1.1.220
EC 2.1.1.36
Class: Transferases > Transferring one-carbon groups > Methyltransferases

Comment
Transferred entry: tRNA (adenine-N1-)-methyltransferase. Now covered by EC 2.1.1.217 (tRNA (adenine22-N1)-methyltransferase), EC 2.1.1.218 (tRNA (adenine9-N1)-methyltransferase), EC 2.1.1.219 (tRNA (adenine57-N1/adenine58-N1)-methyltransferase), EC 2.1.1.220 (tRNA (adenine58-N1)-methyltransferase).

History
EC 2.1.1.36 created 1972, deleted 2011
